Organism: Mus musculus

Receptors in cell-cell communication lists:
1. Ifnar1 (Interferon alpha/beta receptor 1): listed by OmniPath ligrecextra; stimulation; PMID 21856167, 8181059, 1834641, 17174979, 7623815, 11698684, 7592797, 21854986, 7932753, 23331499, 9334213
2. Ifnar2 (Interferon alpha/beta receptor 2): listed by OmniPath ligrecextra; stimulation; PMID 10984492, 10395669, 10339405, 11278538, 21856167, 11888273, 17001036, 17174979, 21854986, 7623815, 11698684, 8969169, 20496919, 8181059, 21819146, 18027911, 23331499

Ligand: Q1WWN2